PPCS
Organism: Homo sapiens

Complexes listed under this subunit:
- PPCS x2 [PDB; PDB:1p9o, PDB:7edz]